ARHGAP36 (Homo sapiens): relations recorded in Comparative Toxicogenomics Database
Pathway Commons computed the links between genes from records about chemicals. Many just mean that two genes share a chemical or a treatment in the cited papers.

ARHGAP36 has its expression controlled by ESR2 [PMID 20404318].
ARHGAP36 is affected by 17beta-estradiol [PMID 20404318, 31614463]; Securinine [PMID 32662633]; aflatoxin B1 [PMID 27153756]; all-trans-retinoic acid [PMID 21934132]; benzo[a]pyrene [PMID 22316170, 27901495]; bisphenol A [PMID 31601247]; fulvestrant [PMID 31601247]; methylmercury chloride [PMID 28001369]; valproic acid [PMID 23179753, 25979313, 28001369].